iBWG_1329: Membrane Lipid Metabolism
Organism: Escherichia coli BW2952
52 reactions and 15 genes.

reaction | equation | compartment | EC | gene rule | PMID
Acyl-CoA dehydrogenase (butanoyl-CoA) | Butanoyl-CoA + FAD ⇌ Crotonoyl-CoA + FADH2 | cytosol | 1.3.99.3, 1.3.8.1, 1.3.99.-, 1.3.3.6, 1.3.8.7 | fadE | -
3-hydroxyacyl-CoA dehydratase (3-hydroxybutanoyl-CoA) | (S)-3-Hydroxybutanoyl-CoA ⇌ Crotonoyl-CoA + H2O | cytosol | 4.2.1.150, 4.2.1.17, 4.2.1.55 | BWG_RS19435 or BWG_RS11650 | -
Acyl-CoA dehydrogenase (hexanoyl-CoA) | FAD + Hexanoyl-CoA (n-C6:0CoA) ⇌ FADH2 + Trans-Hex-2-enoyl-CoA | cytosol | 1.3.99.3 | fadE | -
3-hydroxyacyl-CoA dehydratase (3-hydroxyhexanoyl-CoA) | (S)-3-Hydroxyhexanoyl-CoA ⇌ H2O + Trans-Hex-2-enoyl-CoA | cytosol | 4.2.1.17, 4.2.1.74 | BWG_RS19435 or BWG_RS11650 | -
Acyl-CoA dehydrogenase (octanoyl-CoA) | FAD + Octanoyl-CoA (n-C8:0CoA) ⇌ FADH2 + Trans-Oct-2-enoyl-CoA | cytosol | 1.3.99.3, 1.3.99.-, 1.3.3.6, 1.3.8.8, 1.3.8.7 | fadE | -
3-hydroxyacyl-CoA dehydratase (3-hydroxyoctanoyl-CoA) | (S)-3-Hydroxyoctanoyl-CoA ⇌ H2O + Trans-Oct-2-enoyl-CoA | cytosol | 4.2.1.17, 4.2.1.74 | BWG_RS19435 or BWG_RS11650 | -
Acyl-CoA dehydrogenase (decanoyl-CoA) | Decanoyl-CoA (n-C10:0CoA) + FAD ⇌ Trans-Dec-2-enoyl-CoA + FADH2 | cytosol | 1.3.99.3 | fadE | -
3-hydroxyacyl-CoA dehydratase (3-hydroxydecanoyl-CoA) | (S)-3-Hydroxydecanoyl-CoA ⇌ Trans-Dec-2-enoyl-CoA + H2O | cytosol | 4.2.1.17, 4.2.1.74 | BWG_RS19435 or BWG_RS11650 | -
Acyl-CoA dehydrogenase (dodecanoyl-CoA) | Dodecanoyl-CoA (n-C12:0CoA) + FAD ⇌ Trans-Dodec-2-enoyl-CoA + FADH2 | cytosol | 1.3.99.3, 1.3.99.-, 1.3.3.6, 1.3.8.8, 1.3.8.7 | fadE | -
3-hydroxyacyl-CoA dehydratase (3-hydroxydodecanoyl-CoA) | (S)-3-Hydroxydodecanoyl-CoA ⇌ Trans-Dodec-2-enoyl-CoA + H2O | cytosol | 4.2.1.17, 4.2.1.74 | BWG_RS19435 or BWG_RS11650 | -
Acyl-CoA dehydrogenase (tetradecanoyl-CoA) | FAD + Tetradecanoyl-CoA (n-C14:0CoA) ⇌ FADH2 + Trans-Tetradec-2-enoyl-CoA | cytosol | 1.3.99.3, 1.3.8.9, 1.3.99.-, 1.3.3.6, 1.3.8.8, 1.3.8.7 | fadE | -
3-cis-2-trans-enoyl-CoA isomerase | Tetradecenoyl-CoA (n-C14:1CoA) ⇌ Trans-Tetradec-2-enoyl-CoA | cytosol | 5.3.3.8 | BWG_RS19435 | -
3-hydroxyacyl-CoA dehydratase (3-hydroxytetradecanoyl-CoA) | (S)-3-Hydroxytetradecanoyl-CoA ⇌ H2O + Trans-Tetradec-2-enoyl-CoA | cytosol | 4.2.1.17, 4.2.1.74 | BWG_RS19435 or BWG_RS11650 | -
Acyl-CoA dehydrogenase (octadecanoyl-CoA) | FAD + Stearoyl-CoA (n-C18:0CoA) ⇌ FADH2 + Trans-Octadec-2-enoyl-CoA | cytosol | - | fadE | -
3-cis-2-trans-enoyl-CoA isomerase | Octadecenoyl-CoA (n-C18:1CoA) ⇌ Trans-Octadec-2-enoyl-CoA | cytosol | 5.3.3.8 | BWG_RS19435 | -
3-hydroxyacyl-CoA dehydratase (3-hydroxyoctadecanoyl-CoA) | (S)-3-Hydroxyoctadecanoyl-CoA ⇌ H2O + Trans-Octadec-2-enoyl-CoA | cytosol | 4.2.1.134, 4.2.1.17 | BWG_RS19435 or BWG_RS11650 | -
3-cis-2-trans-enoyl-CoA isomerase | Hexadecenoyl-CoA (n-C16:1CoA) ⇌ Trans-Hexadec-2-enoyl-CoA | cytosol | 5.3.3.8 | BWG_RS19435 | -
Acyl-CoA dehydrogenase (hexadecanoyl-CoA) | FAD + Palmitoyl-CoA (n-C16:0CoA) ⇌ FADH2 + Trans-Hexadec-2-enoyl-CoA | cytosol | 1.3.99.3, 1.3.8.9, 1.3.99.-, 1.3.3.6, 1.3.8.8, 1.3.8.7 | fadE | -
3-hydroxyacyl-CoA dehydratase (3-hydroxyhexadecanoyl-CoA) | (S)-3-Hydroxyhexadecanoyl-CoA ⇌ H2O + Trans-Hexadec-2-enoyl-CoA | cytosol | 4.2.1.17, 4.2.1.74 | BWG_RS19435 or BWG_RS11650 | -
3-cis-2-trans-enoyl-CoA isomerase | Octadecenoyl-CoA (n-C18:1CoA) → Trans-Octadec-2-enoyl-CoA | cytosol | 5.3.3.8 | BWG_RS19435 | -
3-cis-2-trans-enoyl-CoA isomerase | Hexadecenoyl-CoA (n-C16:1CoA) → Trans-Hexadec-2-enoyl-CoA | cytosol | 5.3.3.8 | BWG_RS19435 | -
3-cis-2-trans-enoyl-CoA isomerase | Tetradecenoyl-CoA (n-C14:1CoA) → Trans-Tetradec-2-enoyl-CoA | cytosol | 5.3.3.8 | BWG_RS19435 | -
Acetyl-CoA C-acyltransferase (hexanoyl-CoA) (r) | Acetyl-CoA + Hexanoyl-CoA (n-C6:0CoA) ⇌ 3-Oxooctanoyl-CoA + CoA | cytosol | 2.3.1.9 | fadI or fadA | -
3-hydroxyacyl-CoA dehydrogenase (3-oxooctanoyl-CoA) | 3-Oxooctanoyl-CoA + H+ + NADH ⇌ (S)-3-Hydroxyoctanoyl-CoA + NAD+ | cytosol | 1.1.1.35, 1.1.1.211 | BWG_RS19435 or BWG_RS11650 | -
3-hydroxyacyl-CoA dehydrogenase (3-oxooctanoyl-CoA) | (S)-3-Hydroxyoctanoyl-CoA + NAD+ → 3-Oxooctanoyl-CoA + H+ + NADH | cytosol | 1.1.1.35, 1.1.1.211 | BWG_RS11650 or BWG_RS19435 | -
Acetyl-CoA C-acetyltransferase | 2 Acetyl-CoA ⇌ Acetoacetyl-CoA + CoA | cytosol | 2.3.1.9 | BWG_RS11050 or fadI or fadA | -
3-hydroxyacyl-CoA dehydrogenase (acetoacetyl-CoA) | Acetoacetyl-CoA + H+ + NADH ⇌ (S)-3-Hydroxybutanoyl-CoA + NAD+ | cytosol | 1.1.1.35 | BWG_RS19435 or BWG_RS11650 | -
3-hydroxyacyl-CoA dehydrogenase (acetoacetyl-CoA) | (S)-3-Hydroxybutanoyl-CoA + NAD+ → Acetoacetyl-CoA + H+ + NADH | cytosol | 1.1.1.35 | BWG_RS19435 or BWG_RS11650 | -
Acetyl-CoA C-acyltransferase (butanoyl-CoA) (r) | Acetyl-CoA + Butanoyl-CoA ⇌ 3-Oxohexanoyl-CoA + CoA | cytosol | 2.3.1.9, 2.3.1.16 | fadI or fadA | -
3-hydroxyacyl-CoA dehydrogenase (3-oxohexanoyl-CoA) | 3-Oxohexanoyl-CoA + H+ + NADH ⇌ (S)-3-Hydroxyhexanoyl-CoA + NAD+ | cytosol | 1.1.1.35, 1.1.1.211 | BWG_RS19435 or BWG_RS11650 | -
3-hydroxyacyl-CoA dehydrogenase (3-oxohexanoyl-CoA) | (S)-3-Hydroxyhexanoyl-CoA + NAD+ → 3-Oxohexanoyl-CoA + H+ + NADH | cytosol | 1.1.1.35, 1.1.1.211 | BWG_RS19435 or BWG_RS11650 | -
Acetyl-CoA C-acyltransferase (octanoyl-CoA) (r) | Acetyl-CoA + Octanoyl-CoA (n-C8:0CoA) ⇌ 3-Oxodecanoyl-CoA + CoA | cytosol | 2.3.1.9, 2.3.1.16 | fadI or fadA | -
3-hydroxyacyl-CoA dehydrogenase (3-oxodecanoyl-CoA) | 3-Oxodecanoyl-CoA + H+ + NADH ⇌ (S)-3-Hydroxydecanoyl-CoA + NAD+ | cytosol | 1.1.1.35, 1.1.1.211 | BWG_RS19435 or BWG_RS11650 | -
3-hydroxyacyl-CoA dehydrogenase (3-oxodecanoyl-CoA) | (S)-3-Hydroxydecanoyl-CoA + NAD+ → 3-Oxodecanoyl-CoA + H+ + NADH | cytosol | 1.1.1.35, 1.1.1.211 | BWG_RS19435 or BWG_RS11650 | -
Acetyl-CoA C-acyltransferase (decanoyl-CoA) (r) | Acetyl-CoA + Decanoyl-CoA (n-C10:0CoA) ⇌ 3-Oxododecanoyl-CoA + CoA | cytosol | 2.3.1.9 | fadI or fadA | -
3-hydroxyacyl-CoA dehydrogenase (3-oxododecanoyl-CoA) | 3-Oxododecanoyl-CoA + H+ + NADH ⇌ (S)-3-Hydroxydodecanoyl-CoA + NAD+ | cytosol | 1.1.1.35, 1.1.1.211 | BWG_RS19435 or BWG_RS11650 | -
3-hydroxyacyl-CoA dehydrogenase (3-oxododecanoyl-CoA) | (S)-3-Hydroxydodecanoyl-CoA + NAD+ → 3-Oxododecanoyl-CoA + H+ + NADH | cytosol | 1.1.1.35, 1.1.1.211 | BWG_RS19435 or BWG_RS11650 | -
Acetyl-CoA C-acyltransferase (dodecanoyl-CoA) (r) | Acetyl-CoA + Dodecanoyl-CoA (n-C12:0CoA) ⇌ 3-Oxotetradecanoyl-CoA + CoA | cytosol | 2.3.1.9, 2.3.1.16 | fadI or fadA | -
3-hydroxyacyl-CoA dehydrogenase (3-oxotetradecanoyl-CoA) | 3-Oxotetradecanoyl-CoA + H+ + NADH ⇌ (S)-3-Hydroxytetradecanoyl-CoA + NAD+ | cytosol | 1.1.1.35, 1.1.1.211 | BWG_RS19435 or BWG_RS11650 | -
3-hydroxyacyl-CoA dehydrogenase (3-oxotetradecanoyl-CoA) | (S)-3-Hydroxytetradecanoyl-CoA + NAD+ → 3-Oxotetradecanoyl-CoA + H+ + NADH | cytosol | 1.1.1.35, 1.1.1.211 | BWG_RS19435 or BWG_RS11650 | -
Acetyl-CoA C-acyltransferase (tetradecanoyl-CoA) (r) | Acetyl-CoA + Tetradecanoyl-CoA (n-C14:0CoA) ⇌ 3-Oxohexadecanoyl-CoA + CoA | cytosol | 2.3.1.9, 2.3.1.16, 2.3.1.155 | fadI or fadA | -
3-hydroxyacyl-CoA dehydrogenase (3-oxohexadecanoyl-CoA) | 3-Oxohexadecanoyl-CoA + H+ + NADH ⇌ (S)-3-Hydroxyhexadecanoyl-CoA + NAD+ | cytosol | 1.1.1.35, 1.1.1.211 | BWG_RS19435 or BWG_RS11650 | -
3-hydroxyacyl-CoA dehydrogenase (3-oxohexadecanoyl-CoA) | (S)-3-Hydroxyhexadecanoyl-CoA + NAD+ → 3-Oxohexadecanoyl-CoA + H+ + NADH | cytosol | 1.1.1.35, 1.1.1.211 | BWG_RS19435 or BWG_RS11650 | -
Acetyl-CoA acyltransferase (hexadecanoyl-CoA), (r) | 3-Oxooctadecanoyl-CoA + CoA ⇌ Acetyl-CoA + Palmitoyl-CoA (n-C16:0CoA) | cytosol | - | fadI or fadA | -
Acetyl-CoA carboxylase | Acetyl-CoA + ATP + Bicarbonate → ADP + H+ + Malonyl CoA + Phosphate | cytosol | 6.4.1.2 | BWG_RS00935 and BWG_RS11530 and BWG_RS16335 and BWG_RS16340 | -
Malonyl-CoA-ACP transacylase | Acyl carrier protein + Malonyl CoA ⇌ CoA + Malonyl-[acyl-carrier protein] | cytosol | 2.3.1.85, 2.3.1.86, 2.3.1.0, 2.3.1.39, 2.3.1.- | BWG_RS05235 and BWG_RS05225 | -
Beta-ketoacyl-ACP synthase | Acetyl-ACP + H+ + Malonyl-[acyl-carrier protein] → Acyl carrier protein + Acetoacetyl-ACP + CO2 | cytosol | 2.3.1.180, 2.3.1.85, 2.3.1.86, 2.3.1.179, 2.3.1.-, 2.3.1.41 | BWG_RS11565 or BWG_RS05240 | -
Acetyl-CoA ACP transacylase | Acyl carrier protein + Acetyl-CoA ⇌ Acetyl-ACP + CoA | cytosol | 2.3.1.180, 2.3.1.85, 2.3.1.86, 2.3.1.179, 2.3.1.-, 2.3.1.38, 2.3.1.41 | BWG_RS05235 and BWG_RS05220 | -
Beta-ketoacyl-ACP synthase (2) | Acetyl-CoA + H+ + Malonyl-[acyl-carrier protein] → Acetoacetyl-ACP + CO2 + CoA | cytosol | 2.3.1.180 | BWG_RS05220 | -
Malonyl-ACP decarboxylase | H+ + Malonyl-[acyl-carrier protein] → Acetyl-ACP + CO2 | cytosol | 4.1.1.87 | BWG_RS11565 | -
3-hydroxyacyl-CoA dehydrogenase (3-oxooctadecanoyl-CoA), peroxisomal | 3-Oxooctadecanoyl-CoA + H+ + NADH ⇌ (S)-3-Hydroxyoctadecanoyl-CoA + NAD+ | cytosol | 1.1.1.35 | BWG_RS19435 or BWG_RS11650 | -
3-hydroxyacyl-CoA dehydrogenase (3-oxooctadecanoyl-CoA) | (S)-3-Hydroxyoctadecanoyl-CoA + NAD+ → 3-Oxooctadecanoyl-CoA + H+ + NADH | cytosol | 1.1.1.35 | BWG_RS19435 or BWG_RS11650 | -